Pathway: Antibiotic biosynthesis
Organism: Streptomyces lavendulae

Class: Antibiotic biosynthesis

Member: L-serine/homoserine O-acetyltransferase, gene dcsE, UniProt D2Z028, EC 2.3.1.30, 2.3.1.31
  L-serine + acetyl-CoA = O-acetyl-L-serine + CoA [RHEA:24560] PMID:20086163
  L-homoserine + acetyl-CoA = O-acetyl-L-homoserine + CoA [RHEA:13701] PMID:20086163
  Location: Cytoplasm
  Function: Involved in the biosynthesis of the antibiotic D-cycloserine (DCS), a cyclic structural analog of D-alanine, used as an antitubercular agent. Catalyzes the transfer of the acetyl group from acetyl-CoA to the hydroxyl group of L-serine to yield the activated serine, O-acetyl-L-serine. It prefers L-serine over L-homoserine.
  Evidence for the pathway: experimental (PMID:20086163)
Member: Methyldehydrofosmidomycin synthase, gene dfmD, UniProt P0DY69, EC 1.14.11.-
  [2-(trimethylamino)ethyl]phosphonate + 2-oxoglutarate + O2 => 2-(trimethylamino)-vinylphosphonate + succinate + CO2 + H2O [RHEA:78295] PMID:35588368, PMID:40480968
  2-(trimethylamino)-vinylphosphonate + 2-oxoglutarate + O2 => methyldehydrofosmidomycin + formaldehyde + succinate + CO2 [RHEA:78307] PMID:35588368, PMID:40480968
  Cofactors: Fe(2+)
  Evidence for the pathway: experimental (PMID:31451762)
Member: Nonribosomal peptide synthase SfmB, gene sfmB, UniProt B0CN26, EC 6.2.1.66
  holo-[peptidyl-carrier protein] + glycine + ATP => glycyl-[peptidyl-carrier protein] + AMP + diphosphate [RHEA:61696] PMID:17981978
  Cofactors: pantetheine 4'-phosphate
  Function: Involved in the biosynthesis of saframycin A (SFM-A), a potent antitumor antibiotic that belongs to the tetrahydroisoquinoline family (PubMed:17981978). Specifically adenylates glycine and loads it onto its peptidyl carrier domain, via a thioester linkage to the phosphopanthetheine moiety (PubMed:17981978).
  Evidence for the pathway: experimental (PMID:17981978)
Member: 3-methyl-L-tyrosine peroxygenase, gene sfmD, UniProt B0CN28, EC 1.11.2.5
  3-methyl-L-tyrosine + H2O2 => 5-hydroxy-3-methyl-L-tyrosine + H2O [RHEA:41432] PMID:22187429, PMID:34163669
  Cofactors: heme c
  Function: Heme-containing peroxygenase involved in the biosynthesis of saframycin A (SFM-A), a potent antitumor antibiotic that belongs to the tetrahydroisoquinoline family (PubMed:19494690, PubMed:22187429). It is involved in biosynthesis of 3-hydroxy-5-methyl-O-methyltyrosine (3-OH-5-Me-OMe-Tyr), a core structure of saframycin A (PubMed:19494690, PubMed:22187429). It catalyzes the hydroxylation of 3-methyl-L-tyrosine (3-Me-Tyr) to 3-hydroxy-5-methyl-L-tyrosine (3-OH-5-Me-Tyr) using hydrogen peroxide as an oxidant (PubMed:22187429, PubMed:34163669). It can also hydroxylate L-tyrosine to L-dopa, with lower efficiency (PubMed:22187429, PubMed:34163669). In vitro, the enzyme can utilize dioxygen and ascorbate for a single-oxygen insertion into 3-methyl-L-tyrosine, suggesting that it may act as an ascorbate- and O(2)-dependent monooxygenase (PubMed:34163669).
  Evidence for the pathway: experimental (PMID:19494690, PMID:22187429, PMID:17981978)
Member: L-tyrosine C(3)-methyltransferase, gene sfmM2, UniProt B0CN31, EC 2.1.1.304
  L-tyrosine + S-adenosyl-L-methionine = 3-methyl-L-tyrosine + S-adenosyl-L-homocysteine + H(+) [RHEA:41428] PMID:22187429
  Evidence for the pathway: experimental (PMID:19494690, PMID:22187429)
Member: O-methyltransferase SfmM3, gene sfmM3, UniProt B0CN39, EC 2.1.1.-
  5-hydroxy-3-methyl-L-tyrosine + S-adenosyl-L-methionine = 5-hydroxy-3-methyl-O-methyl-L-tyrosine + S-adenosyl-L-homocysteine + H(+) [RHEA:47752] PMID:22187429
  Function: O-methyltransferase that mediates the methylation of 3-hydroxy-5-methyl-L-tyrosine (3-OH-5-Me-Tyr) into 3-hydroxy-5-methyl-O-methyltyrosine (3-OH-5-Me-OMe-Tyr), a core structure of saframycin A, a potent antitumor antibiotic that belongs to the tetrahydroisoquinoline family.
  Evidence for the pathway: experimental (PMID:19494690)
